N-(2-ethylhexyl)-5-norbornene-2,3-dicarboxamide
Mus musculus, Comparative Toxicogenomics Database, MeSH C004371

Interactions in context:
- N-(2-ethylhexyl)-5-norbornene-2,3-dicarboxamide binds to and results in increased activity of NR1I2 protein (PMID 33049310)
- N-(2-ethylhexyl)-5-norbornene-2,3-dicarboxamide binds to and results in increased activity of PPARG protein (PMID 33049310)
